# VGF
Organism: Homo sapiens
Identifier: O15240
Protein name: Neurosecretory protein VGF

Regulation collected from pathway and interaction resources:
FOS (Protein c-Fos) induces transcription of VGF [ExTRI, NTNU.Curated, PAZAR, DoRothEA confidence D; PMID 24646654]
JUNB (Transcription factor JunB) induces transcription of VGF [ExTRI, NTNU.Curated; PMID 9297634]
NPAS3 (Neuronal PAS domain-containing protein 3) induces transcription of VGF [TRRUST, DoRothEA confidence D; PMID 21709683]
REST (RE1-silencing transcription factor) represses transcription of VGF [ENCODE-proximal, HOCOMOCO, JASPAR, ReMap, TRRUST, DoRothEA confidence B; PMID 19118055]

Intercellular roles and location: ecm, extracellular, intracellular, ligand, secreted